Reaction catalysed:
- 2-oxo-3-sulfanylpropanoate + [thioredoxin]-dithiol = [thioredoxin]-disulfide + hydrogen sulfide + pyruvate + H(+)
Rhea reactions: 2-oxo-3-sulfanylpropanoate + [thioredoxin]-dithiol = [thioredoxin]-disulfide + hydrogen sulfide + pyruvate + H(+) (RHEA:21740)

Swiss-Prot proteins (10 in 9 organisms):
- Arabidopsis thaliana (Mouse-ear cress): STR1 (O64530), STR2 (Q24JL3)
- Escherichia coli (strain K12): sseA (P31142)
- Escherichia coli O157:H7: sseA (P58388)
- Homo sapiens (Human): MPST (P25325)
- Mus musculus (Mouse): Mpst (Q99J99)
- Pseudomonas aeruginosa (strain ATCC 15692 / DSM 22644 / CIP 104116 / JCM 14847 / LMG 12228 / 1C / PRS 101 / PAO1): sseA (Q9I452)
- Rattus norvegicus (Rat): Mpst (P97532)
- Saccharomyces cerevisiae (strain ATCC 204508 / S288c) (Baker's yeast): TUM1 (Q08686)
- Schizosaccharomyces pombe (strain 972 / ATCC 24843) (Fission yeast): tum1 (Q9USJ1)

This is EC 2.8.1.2, 3-mercaptopyruvate sulfurtransferase.
Class: Transferases (EC 2.-.-.-) > Transferring sulfur-containing groups (EC 2.8.-.-) > Sulfurtransferases (EC 2.8.1.-)
Comments:
- The enzyme catalyzes a transsulfuration reaction from 3-mercaptopyruvate to an internal cysteine residue.
- In the presence of a dithiol such as reduced thioredoxin or dihydrolipoate, the sulfanyl sulfur is released as hydrogen sulfide.
- The enzyme participates in a sulfur relay process that leads to the 2-thiolation of some tRNAs and to protein urmylation by transferring sulfur between the NFS1 cysteine desulfurase (EC 2.8.1.7) and the MOCS3 sulfurtransferase (EC 2.8.1.11).
